# SH3KBP1 (SH3 domain containing kinase binding protein 1)

Organism: Homo sapiens
Source: PhosphoSitePlus regulatory sites

Modified sites with a known effect (2):
- S587 phosphorylation: TAGHRANsPSLFGTE | function: molecular association, regulation | protein binding: DAB1 (disrupted) | PMID 23178720
- K598 sumoylation: FGTEGKPkMEPAASS | function: molecular association, regulation; intracellular localization | protein binding: NPHS1 (disrupted) | PMID 22203040

Protein type: Adaptor/scaffold; Apoptosis; Motility/polarity/chemotaxis
UniProt: Q96B97
